dapirolizumab pegol
Type: antibody

Targets:
- CD40 ligand (antibody, binding, selective; pKd 11.1; human; PMID 26335795)
- CD40 ligand (antibody, binding, selective; pIC50 9.3; human; PMID 26335795)